LINC00515: innate immunity interactions
Curated in InnateDB. Organism: Homo sapiens.

- LINC00515 interacts with POLR2F (transcriptional regulation; LINC00515 dna). chromatin immunoprecipitation assay, lymphocyte, Burkitt lymphoma cell line, PMID 23994473